Reaction: Selenocystine = 2 L-selenocysteine
Not balanced or not checked.
Compounds:
- Selenocystine (MNXM727881; keggC:C05704), C6H12N2O4Se2, charge 0, SMILES N[C@@H](C[Se][Se]C[C@H](N)C(=O)O)C(=O)O
- L-selenocysteine (MNXM732923; chebi:57843), C3H7NO2Se, charge 0, SMILES [NH3+][C@@H](C[SeH])C(=O)[O-]

The same reaction in each source database:
- KEGG: 2 L-Selenocysteine <=> Selenocystine
- ModelSEED: 2 Selenocysteine = 2 H+ + Selenocystine

Names: R04932

Source identifiers: KEGG R04932, ModelSEED rxn03375
MetaNetX MNXR109229
